Drug: Clostebol (INN)
KEGG drug D07731

Properties
* Formula: C19H27ClO2
* Exact mass: 322.1700
* Mol weight: 322.87

Efficacy
* Anabolic

Class
* Hormonal agent
* DG01590  Androgen receptor agonist
* DG01605  Anabolic steroid

Classification
* Drug groups > Hormonal agent > DG01590  Androgen receptor agonist > DG01605  Anabolic steroid > DG01632  Clostebol

Comment
* Androstene derivative
* Chemical structure group: DG01632

Cross-references
* CAS: 1093-58-9
* PubChem: 51092027
* LigandBox: D07731
* NIKKAJI: J7.255I
